Isoquinoline alkaloid biosynthesis in Acinetobacter baumannii ATCC 19606 = CIP 70.34 = JCM 6841
Subsystem of Curated model of A. baumannii ATCC 19606 (BioModels MODEL2406250008), a genome-scale metabolic model of Acinetobacter baumannii ATCC 19606 = CIP 70.34 = JCM 6841. It holds 3 reactions and 8 genes.

reaction | equation | compartment | EC | gene rule | PMID
R00734: L-tyrosine:2-oxoglutarate aminotransferase | 3-(4-Hydroxyphenyl)pyruvate + L-Glutamate ⇌ 2-Oxoglutarate + L-Tyrosine | cytoplasm | 2.6.1.1, 2.6.1.5, 2.6.1.9, 2.6.1.57 | PROKKA_00510 or PROKKA_02062 or PROKKA_01033 | -
R02383: Monophenol,L-dopa:oxygen oxidoreductase | Tyramine + Oxygen + NADH + H+ ⇌ Dopamine + NAD+ + H2O | cytoplasm | 1.14.13.-, 1.14.18.1 | PROKKA_03359 or PROKKA_01255 or PROKKA_01589 or PROKKA_03352 | -
R04300: 4-(2-Aminoethyl)-1,2-benzenediol:oxygen oxidoreductase(deaminating)(flavin-containing) | Dopamine + Oxygen + H2O ⇌ 3,4-Dihydroxyphenylacetaldehyde + Ammonia + Hydrogen peroxide | cytoplasm | 1.4.3.4, 1.4.3.21, 1.4.9.2 | PROKKA_02776 | -

Genes: PROKKA_00510, PROKKA_02062, PROKKA_01033, PROKKA_03359, PROKKA_01255, PROKKA_01589, PROKKA_03352, PROKKA_02776